Relations of Homo sapiens APOB in Comparative Toxicogenomics Database, through Pathway Commons
Pathway Commons computed the links between genes from records about chemicals. Many just mean that two genes share a chemical or a treatment in the cited papers.

APOB controls consumption of Copper [PMID 11368321].
APOB has its expression controlled by CEBPB; HMGCR [PMID 20413733]; HSPA5 [PMID 15618547]; IGF1 [PMID 31075344]; LDLR [PMID 20413733]; NOG [PMID 27188386].
APOB has its state changed by ABCB1 [PMID 12612140, 15112361]; ABCG2 [PMID 23896426, 37660740]; AGL [PMID 19489629, 24700805]; AHR [PMID 8738555, 19489629]; ATOX1 [PMID 23896426, 32278528]; ATP7A [PMID 11350187, 14985339, 15467011, 15923132, 21336677, 23345593 and 5 more]; ATP7B [PMID 16549536, 23896426, 24368744, 24522273, 32278528]; CA1 [PMID 23720494, 23896426]; CLDN3 [PMID 23053666, 23896426]; CLDN4 [PMID 23053666, 23896426]; CYP2A6 [PMID 11376561, 18212800, 32535746]; DEK [PMID 19489629, 28558019]; EGF [PMID 1502195, 23896426]; ESR1 [PMID 19489629, 23896426, 31520823, 31689473]; FAM66C [PMID 19489629, 34418280]; FGF21 [PMID 15902306, 19489629]; G3BP1 [PMID 19489629, 35945655]; GCLC [PMID 23896426]; HNF1B [PMID 19489629, 32623698]; HSPA1B [PMID 16513158, 23896426]; HSPA5 [PMID 15618547]; IFNA1 [PMID 16005709, 16568373, 23896426, 32535746]; IFNA13 [PMID 16005709, 16568373, 23896426, 32535746]; IFNG [PMID 16568373, 19306086, 23896426, 32535746]; IGF1 [PMID 19489629, 29330302].
APOB has its state changed by IL1A [PMID 1502195, 9278552, 23896426]; IL1B [PMID 1502195, 23896426]; IL6 [PMID 16513158, 20471814, 21333594, 23896426]; INS [PMID 3511099, 7956951, 8725009, 8895337, 9589670, 11162573 and 20 more]; KCND2 [PMID 19489629, 34418280]; LEP [PMID 10965932, 23896426]; LPL [PMID 1279089, 3942763, 5057882, 8728311, 8732771, 9151776 and 4 more]; MCOLN1 [PMID 20864526, 23896426]; MIR182 [PMID 22045813, 23896426]; MIR183 [PMID 22045813, 23896426]; MIR23B [PMID 19489629, 34418280]; MIR96 [PMID 22045813, 23896426]; MT1A [PMID 22995156, 23896426]; MT2A [PMID 20303360, 21328412, 23896426]; MTHFR [PMID 23896426, 24583748]; NAT2 [PMID 19489629]; NBDY [PMID 23720494, 23896426]; NGB [PMID 19154338, 23896426]; NR0B2 [PMID 19489629, 22062806]; NR1I2 [PMID 19489629, 24204015, 26616219]; NUPR1 [PMID 16822955, 19489629]; PKM [PMID 19489629, 22574221]; PON2 [PMID 16185677, 19489629]; PPARA [PMID 19489629, 20404010]; PPARG [PMID 19489629, 32623698].
APOB has its state changed by PPCDC [PMID 23720494, 23896426]; PSEN1 [PMID 21239495, 23896426]; RBP4 [PMID 19489629, 31228551]; RETN [PMID 14671216, 19489629]; RNASEL [PMID 19489629, 24651439]; SCO1 [PMID 21563821, 23896426]; SCO2 [PMID 21563821, 23345593, 23896426]; SELENBP1 [PMID 23720494, 23896426]; SGK2 [PMID 19489629, 24204015]; SLC11A2 [PMID 12388109, 19306086, 22562489, 23896426, 28904291]; SLC22A1 [PMID 12612140, 24947867]; SLC22A6 [PMID 12388633, 32535746]; SLC22A9 [PMID 12388633, 32535746]; SLC2A1 [PMID 19489629, 21265952, 23615963]; SLC30A1 [PMID 18615482, 23896426]; SLC30A2 [PMID 17065149, 17126599, 17349999, 19494234, 19496757, 23896426]; SLC30A3 [PMID 17349999, 23896426]; SLC30A5 [PMID 17234632, 23896426]; SLC30A8 [PMID 16984975, 23896426]; SLC31A1 [PMID 23896426, 25594011, 32278528]; SLC31A2 [PMID 23896426, 24522273]; SLC39A1 [PMID 11301334, 12888280, 14525987, 15322118, 17126599, 23896426 and 1 more]; SLC39A14 [PMID 23896426, 28904291]; SLC39A4 [PMID 12801924, 14709598, 15322118, 17126599, 17202136, 23896426]; SLC39A6 [PMID 12839489, 17126599, 18272141, 23896426].
APOB has its state changed by SLC39A8 [PMID 18390834, 22345571, 23896426, 26102734, 34822840]; SLC47A1 [PMID 23896426, 27871888]; SLC47A2 [PMID 23896426, 27871888]; SLC5A1 [PMID 19489629, 23927891]; SLC8A1 [PMID 10329968, 23896426]; SLCO1A2 [PMID 12612140, 24947867]; SLCO1B1 [PMID 9512650, 10357840, 11728391, 12612140, 22394605, 23121773 and 2 more]; SLCO1B3 [PMID 9512650, 10357840, 11728391, 12612140, 23121773, 24947867 and 1 more]; SLCO2A1 [PMID 12612140, 24947867]; SLCO2B1 [PMID 9512650, 10357840, 11728391, 12612140, 23121773, 24947867 and 1 more]; SLCO5A1 [PMID 12612140, 24947867]; SMIM1 [PMID 23720494, 23896426]; TNF [PMID 7532385, 7956951, 16513158, 19306086, 19489629, 20943792 and 2 more]; TNFSF10 [PMID 11750847, 32535746]; TRPM7 [PMID 23896426, 30770447, 32080757]; TRPV5 [PMID 23896426, 23968883]; TRPV6 [PMID 21146870, 23896426, 23968883]; YWHAZ [PMID 19489629, 35945655].
APOB is affected by (+)-catechin [PMID 24763279]; (+)-taxifolin [PMID 11108730, 15380446]; (-)-ephedrine [PMID 16324916]; (R,R,R)-alpha-tocopherol [PMID 11368321]; 1-naphthyl isothiocyanate [PMID 27344345]; 17alpha-ethynylestradiol [PMID 15769986]; 17beta-estradiol [PMID 11076531]; 2,4,6-tribromophenol [PMID 31675489]; 2-palmitoylglycerol [PMID 37199045]; 5-fluorouracil [PMID 32535746]; Aluminum [PMID 17762189]; CGP 52608 [PMID 28238834]; Chitosamine [PMID 15618547, 19383982]; Copper [PMID 17475462]; Eicosapentaenoic Acid [PMID 17237316]; Flavonoids analog [PMID 17475462]; GW 4064 [PMID 30611723]; GW 7647 [PMID 30611723]; Glucosamine [PMID 15618547, 19383982]; Glucose [PMID 19489629]; L-ascorbic acid [PMID 17475462, 17639512]; Lactic Acid [PMID 30851411]; N,N,N',N'-tetrakis(2-pyridylmethyl)ethylenediamine [PMID 19637192]; Nandrolone decanoate [PMID 16153628]; Niacin [PMID 11701466, 12633795, 15539964, 18471454].
APOB is affected by Nicotinic acid [PMID 11701466, 12633795, 15539964, 18471454]; Primycin [PMID 28916286]; Resveratrol [PMID 12612140]; Vitamin E [PMID 17237316, 17475462]; Zinc deficiency [PMID 19637192]; acetic anhydride [PMID 11304478]; acetylleucyl-leucyl-norleucinal [PMID 19342510, 19383982]; aflatoxin B1 [PMID 20106945, 30157460]; allopurinol [PMID 32535746]; amiodarone [PMID 29248575]; atenolol [PMID 1928808, 2193493]; atorvastatin [PMID 9512650, 10357840, 11728391, 12172771, 12612140, 12633795 and 1 more]; benazepril [PMID 20671225]; bendroflumethiazide [PMID 2344503]; benzo[a]pyrene [PMID 20106945, 21632981, 22316170, 27901495, 32234424, 33278487]; benzo[a]pyrene diol epoxide I [PMID 26238291]; bezafibrate [PMID 1323073, 3084275, 7893284, 8017468, 9223394, 9822092 and 2 more]; bisphenol A [PMID 17010207, 28483554, 30245210, 30903817, 31675489, 32145629 and 2 more]; cadmium atom [PMID 36602393]; caffeine [PMID 16324916, 35688186]; copper(II) sulfate [PMID 19489629, 19549813]; cortisol [PMID 31075344]; cyclosporin A [PMID 19224547, 19770486, 20106945, 25562108]; decabromodiphenyl ether [PMID 31675489]; dicrotophos [PMID 28302478].
APOB is affected by diethyl phthalate [PMID 26423653]; diethyl pyrocarbonate [PMID 11304478]; docosahexaenoic acid [PMID 17237316]; dorsomorphin [PMID 27188386]; doxorubicin [PMID 29803840]; fenofibrate [PMID 21411093]; fluvastatin [PMID 20671225]; folic acid [PMID 17237316, 17868486]; gallic acid [PMID 12612140]; gemfibrozil [PMID 9006809, 11701466]; hydrogen peroxide [PMID 20044591]; indinavir [PMID 32535746]; indometacin [PMID 32535746]; ivermectin [PMID 32959892]; lactacystin [PMID 15618547, 19383982]; levonorgestrel [PMID 15769986]; lomitapide [PMID 32535746]; lovastatin [PMID 11728391, 12633795]; mercury dichloride [PMID 37172713]; methylmercury chloride [PMID 23179753]; mifepristone [PMID 31075344]; morphine [PMID 18980684]; nickel atom; obeticholic acid [PMID 27939613]; olanzapine [PMID 25821032].
APOB is affected by oleic acid [PMID 12048068, 15618547, 17237316, 19383982, 30611723, 32918399]; palmitoyl ethanolamide [PMID 16115474]; paracetamol [PMID 21420995, 26497421, 29067470]; perfluorobutyric acid [PMID 36251517]; perfluorooctanoic acid [PMID 26879310, 30657992, 36251517]; pesticide [PMID 32949615]; phenylmercury acetate [PMID 27188386]; pioglitazone [PMID 16324916]; polyphenol [PMID 16046716]; quercetin [PMID 12612140, 17475462, 17639512, 21632981, 25875015]; ribonucleotide; rifampicin [PMID 32535746]; rosuvastatin calcium [PMID 15539964, 18702965]; simvastatin [PMID 1627634, 8289597, 9512650, 10498134, 11728391, 12633795 and 3 more]; sodium acetate trihydrate [PMID 11304478]; sulindac [PMID 32535746]; thapsigargin [PMID 32535746]; tolcapone [PMID 29688484]; troglitazone [PMID 32535746]; tunicamycin [PMID 32535746]; valproic acid [PMID 15901671, 23179753, 25716160, 27188386, 29154799, 29501571 and 1 more]; valsartan [PMID 20671225]; vorinostat [PMID 27188386].
APOB is in a complex with RORA.